MNXR119408: reaction in the MetaNetX namespace

Reaction: (2R)-2-phosphoglycerate (MNXM275) + a [protein]-Npi-phospho-L-histidine (MNXM31974) = Protein histidine (MNXM3704) + (2R)-2,3-bisphosphoglycerate (MNXM892)
Not balanced or not checked.

The same reaction in each source database:
- MetaCyc RXN-15510: a [protein]-Npi-phospho-L-histidine + 2-phospho-D-glycerate <=> a [protein]-L-histidine + 2,3-diphospho-D-glycerate
